Ortholog: voltage-gated sodium channel type III beta
KEGG ortholog K04847
Symbol: SCN3B

Pathways
* Cadherin signaling (map04519)

Diseases
* Brugada syndrome (H00728)
* Atrial fibrillation (H00731)

Functional classification
* KEGG Orthology (KO) > Brite Hierarchies > Protein families: signaling and cellular processes > Ion channels
* Ion channels > Voltage-gated cation channels > Sodium channel, voltage-gated (Nav)

Genes in model organisms
* Homo sapiens (human): SCN3B
* Mus musculus (house mouse): Scn3b
* Rattus norvegicus (rat): Scn3b
* Danio rerio (zebrafish): scn3b

Cross-references
* GO: 0005248
* TC: 8.A.17.1.2

References
* Cusdin FS et al. The sodium channel {beta}3-subunit induces multiphasic gating in NaV1.3 and affects fast inactivation via distinct intracellular regions. J Biol Chem 285:33404-12 (2010) doi:10.1074/jbc.M110.114058
